Phc3 (MGI:MGI:2181434)
GO-CAM causal activity model. Organism: Mus musculus.

Other statements:
- Phc3 (located in nucleus) [sequence orthology: GO_REF:0000008]
- Phc3 (part of PcG protein complex (part of femur)) [direct assay: PMID 17001316]